Reaction: H2O2 + Vanillate <-> 2 H2O + Oxidized donor (SABIO-RK)

Phanerochaete chrysosporium: lignin peroxidase (EC 1.11.1.14). Source: Mechanistic features of lignin peroxidase-catalyzed oxidation of substituted phenols and 1,2-dimethoxyarenes (PMID 12857756).
  - H2O2 + Vanillate => H2O + Oxidized donor; rate law Michaelis-Menten; pH 3.5; concentration(H2O2) 0.0003 M, concentration(unknown compound) 2e-07 M, concentration(Vanillate) 0 to 0.002 M, Km(Vanillate) 0.00016 ± 4e-05 M, kcat 18 ± 1 s^-1